Rara: innate immunity interactions
Curated in InnateDB. Organism: Mus musculus.

- Abca1 interacts with Rara (transcriptional regulation; Abca1 dna). chromatin immunoprecipitation assays, macrophage, bone marrow, PMID 19752193
- Rara interacts with Nfatc2 (physical association). anti bait coimmunoprecipitation, macrophage, bone marrow, PMID 19752193